Organism: Trichlorobacter lovleyi (strain ATCC BAA-1151 / DSM 17278 / SZ) (Geobacter lovleyi)

Member: 8-amino-7-oxononanoate synthase, gene bioF (Glov_1662), UniProt B3EAE0, EC 2.3.1.47
  6-carboxyhexanoyl-[ACP] + L-alanine + H(+) = (8S)-8-amino-7-oxononanoate + holo-[ACP] + CO2 [RHEA:42288]
  Cofactors: pyridoxal 5'-phosphate
  Evidence for the pathway: by sequence model

Sub-pathway: biotin from 7,8-diaminononanoate
Step 2 of 2: Biotin synthase, gene bioB (Glov_2370), UniProt B3E599, EC 2.8.1.6
  (4R,5S)-dethiobiotin + (sulfur carrier)-SH + 2 reduced [2Fe-2S]-[ferredoxin] + 2 S-adenosyl-L-methionine = (sulfur carrier)-H + biotin + 2 5'-deoxyadenosine + 2 L-methionine + 2 oxidized [2Fe-2S]-[ferredoxin] [RHEA:22060]
  Cofactors: [4Fe-4S] cluster, [2Fe-2S] cluster
  Function: Catalyzes the conversion of dethiobiotin (DTB) to biotin by the insertion of a sulfur atom into dethiobiotin via a radical-based mechanism.
  Evidence for the pathway: by sequence model

Pathway: biotin biosynthesis (cofactor biosynthesis) in Trichlorobacter lovleyi (strain ATCC BAA-1151 / DSM 17278 / SZ) (Geobacter lovleyi).
